Reaction: H2O + Phe-Tyr <-> Tyrosine + Phenylalanine (SABIO-RK)

Lactococcus lactis subsp. cremoris: Dipeptidases (EC 3.4.13), pepV (Q84BV1). Source: Characterization and kinetic analysis of enzyme-substrate recognition by three recombinant lactococcal PepVs (PMID 16962986).
  - H2O + Phe-Tyr => Tyrosine + Phenylalanine; rate law Michaelis-Menten; recombinant; pH 7.5, 37 °C; Km(Phe-Tyr) 0.00265 ± 0.0005 M, kcat 142 ± 14 s^-1, kcat/Km(Phe-Tyr) 5.36e+04 M^-1 s^-1
Lactococcus lactis subsp. hordniae: Dipeptidases (EC 3.4.13), pepV (Q84BU9). Source: Characterization and kinetic analysis of enzyme-substrate recognition by three recombinant lactococcal PepVs (PMID 16962986).
  - H2O + Phe-Tyr => Phenylalanine + Tyrosine; rate law Michaelis-Menten; recombinant; pH 7.5, 37 °C; kcat 162 ± 14 s^-1, kcat/Km(Phe-Tyr) 4.68e+04 M^-1 s^-1, Km(Phe-Tyr) 0.00346 ± 0.00054 M
Lactococcus lactis subsp. lactis bv. Diacetylactis: Dipeptidases (EC 3.4.13), pepV (Q83U23). Source: Characterization and kinetic analysis of enzyme-substrate recognition by three recombinant lactococcal PepVs (PMID 16962986).
  - Phe-Tyr + H2O => Tyrosine + Phenylalanine; rate law Michaelis-Menten; recombinant; pH 7.5, 37 °C; Km(Phe-Tyr) 0.00245 ± 0.00018 M, kcat/Km(Phe-Tyr) 5.98e+04 M^-1 s^-1, kcat 146 ± 5 s^-1